AMOTL1: pathway-derived functional interactions
Reactome functional interaction network. Organism: Homo sapiens.

AMOTL1 acts on [activation, same complex, shared input] WWTR1, YAP1.
AMOTL1 acts on [activation] LATS2, MOB1A, MOB1B.